Organism: Desulfovibrio desulfuricans (strain ATCC 27774 / DSM 6949 / MB)

Member: Cyclic pyranopterin monophosphate synthase, gene moaC (Ddes_0500), UniProt B8J4F3, EC 4.6.1.17
  (8S)-3',8-cyclo-7,8-dihydroguanosine 5'-triphosphate = cyclic pyranopterin phosphate + diphosphate [RHEA:49580]
  Evidence for the pathway: by sequence model

Pathway: molybdopterin biosynthesis (cofactor biosynthesis) in Desulfovibrio desulfuricans (strain ATCC 27774 / DSM 6949 / MB).
